Receptor: Gjb6
Organism: Mus musculus
Protein name: Gap junction beta-6 protein

Ligands in cell-cell communication lists:
Calcium: listed by MEBOCOST; metabolite channel
Gjb6 (Gap junction beta-6 protein): listed by NeuronChatDB; Gap-junction-protein